A biosynthetic gene cluster
Organism: Catharanthus roseus (NCBI taxon 4058)
Biosynthetic class: terpene
Locus: JQHZ01072270.1, positions 45424-77541. Evidence linking the locus to the compound: Gene expression correlated with compound production
Annotation: completeness unknown, quality questionable, entry retired (Missing gene annotations).

References: PMID 34644092, doi:10.1021/acs.jnatprod.1c00588

This cluster makes 5-epi-jinkoheremol, debneyol (MIBiG BGC0002574).

Compounds
- 5-epi-jinkoheremol: bioactivity: antifungal
- debneyol: bioactivity: antifungal